Signaling mechanism of IGF-1 upon binding to IGF-1 receptor (IGF-1R)
Delivery of Neuroregenerative Proteins to the Brain for Treatments of Neurodegenerative Brain Diseases. Eric T. Ebert, et al. Life (Basel). 2024 Nov;14(11). PMC11595909, F2

The signaling mechanism of IGF-1 upon binding to IGF-1 receptor (IGF-1R). In the extracellular, IGF-1 interacts with IGF binding protein (IGFBP). IGF-1R is a homodimeric receptor, and when activated, it has cellular effects in neuroregeneration or neuro-repair. Upon IGF-1 binding to IGF-1R, tyrosine residues on IGF-1R are autophosphorylated, creating binding sites for substrates such as insulin receptor substrate (IRS). IRS can bind to the receptor, allowing multiple pathways to be activated. In the first pathway, PIK3 can bind to IRS, which can activate AKT, ultimately inhibiting BAD and resulting in the cell survival and other beneficial effects. In the second pathway, the MAPK pathway is activated starting with the activation of Ras. The effects of activating this pathway are similar to activation of the PIK3 pathway. These signaling events ultimately lead to cell survival, myelination and myelin protection, and neuronal development. Abbreviations: IGF-1, insulin-like growth factor 1; IGFBP, insulin-like growth factor binding protein; IGF-1R, insulin-like growth factor 1 receptor; IRS, insulin receptor substrate; PI3K, phosphatidylinositol 3-kinase; PDK1, 3′-phosphoinosotide-dependent kinase-1; AKT, protein kinase B; mTOR, mammalian target of rapamycin; BAD, BCL2-associated agonist of cell death; Ras, rat sarcoma; Raf, rapidly accelerated fibrosarcoma; MEK, mitogen-activated protein kinase kinase; MAPK, mitogen-activated protein kinase; JNK, Jun N-terminal kinase

Candidate Homo sapiens genes, from OCR of the figure and alias matching: IGF1, IGF1R, PDK1, MTOR, BAD
